Curated chemical-gene interactions, Comparative Toxicogenomics Database
Organism: Homo sapiens

The compound analog results in decreased activity of protein:
- GSR, SOD1, SOD2 (PMID 19856331)

The compound results in decreased expression of protein:
- IGF1, ITGB1 (PMID 18443378)

The compound results in decreased expression of protein modified form:
- MAPK1, MAPK3 (PMID 18443378)

The compound results in increased activity of protein:
- PEPD (PMID 18443378)

Interactions in context:
- MGMT affects the susceptibility to [Procarbazine co-treated with Vincristine co-treated with the compound] (PMID 16936459)
- PEPD protein affects the cleavage of the compound (PMID 18443378)

Compound: Nitrosourea Compounds (MeSH D009607)
